# TTR
Organism: Homo sapiens
Identifier: P02766
Protein name: Transthyretin

Regulation collected from pathway and interaction resources:
DDR1 (Epithelial discoidin domain-containing receptor 1) acts on TTR [HPRD, PhosphoPoint, SPIKE; PMID 16169070]
HNF4A (Hepatocyte nuclear factor 4-alpha) activates TTR [SPIKE, Wang; PMID 11544200]
MARK3 (MAP/microtubule affinity-regulating kinase 3) acts on TTR [HPRD, PhosphoPoint, SPIKE; PMID 16169070]
Signalling regulators without a cited paper, each activates TTR: CEBPA, CEBPB, CEBPD, FOXA1, FOXA3 [Wang]
Signalling regulators without a cited paper, each acts on TTR: TRIM24 [PhosphoPoint]
FOXA1 (Hepatocyte nuclear factor 3-alpha) induces transcription of TTR [DoRothEA-A, ENCODE-distal, ENCODE-proximal, ExTRI, NTNU.Curated, PAZAR, TFe, DoRothEA confidence A; PMID 11544200, 7862129, 8029022, 8931989, 9512550]
FOXM1 (Forkhead box protein M1) induces transcription of TTR [ExTRI, NTNU.Curated; PMID 20735474, 2786140, 7862129, 7925656, 8029022]
FOXA2 (Hepatocyte nuclear factor 3-beta) induces transcription of TTR [ARACNe-GTEx, ENCODE-distal, ENCODE-proximal, ExTRI, NTNU.Curated, TFe, DoRothEA confidence A; PMID 20735474, 7925656, 8931989, 9512550]
ONECUT1 (Hepatocyte nuclear factor 6) induces transcription of TTR [ExTRI, NTNU.Curated; PMID 17223534, 20735474, 8887657]
HNF1A (Hepatocyte nuclear factor 1-alpha) induces transcription of TTR [ExTRI, NTNU.Curated, PAZAR, DoRothEA confidence D; PMID 20735474, 11544200]
HNF4A (Hepatocyte nuclear factor 4-alpha) induces transcription of TTR [ARACNe-GTEx, ExTRI, NTNU.Curated, PAZAR, DoRothEA confidence D; PMID 20735474, 8931989]
FOSB+JUN complex induces transcription of TTR [ExTRI, NTNU.Curated; PMID 7862129]
FOSB+JUNB complex induces transcription of TTR [ExTRI, NTNU.Curated; PMID 7862129]
FOSB+JUND complex induces transcription of TTR [ExTRI, NTNU.Curated; PMID 7862129]
FOSL1+JUN complex induces transcription of TTR [ExTRI, NTNU.Curated; PMID 7862129]
FOSL1+JUNB complex induces transcription of TTR [ExTRI, NTNU.Curated; PMID 7862129]
FOSL1+JUND complex induces transcription of TTR [ExTRI, NTNU.Curated; PMID 7862129]
FOSL2+JUN complex induces transcription of TTR [ExTRI, NTNU.Curated; PMID 7862129]
FOSL2+JUNB complex induces transcription of TTR [ExTRI, NTNU.Curated; PMID 7862129]
FOSL2+JUND complex induces transcription of TTR [ExTRI, NTNU.Curated; PMID 7862129]
FOS+JUN complex induces transcription of TTR [ExTRI, NTNU.Curated; PMID 7862129]
FOS+JUNB complex induces transcription of TTR [ExTRI, NTNU.Curated; PMID 7862129]
FOS+JUND complex induces transcription of TTR [ExTRI, NTNU.Curated; PMID 7862129]
HSF1 (Heat shock factor protein 1) induces transcription of TTR [ExTRI, NTNU.Curated; PMID 24849358]
JUN (Transcription factor Jun) induces transcription of TTR [ENCODE-distal, ExTRI, NTNU.Curated; PMID 7862129]
JUN complex induces transcription of TTR [ExTRI, NTNU.Curated; PMID 7862129]
JUNB complex induces transcription of TTR [ExTRI, NTNU.Curated; PMID 7862129]
JUNB+JUND complex induces transcription of TTR [ExTRI, NTNU.Curated; PMID 7862129]
JUND complex induces transcription of TTR [ExTRI, NTNU.Curated; PMID 7862129]
JUN+JUNB complex induces transcription of TTR [ExTRI, NTNU.Curated; PMID 7862129]
JUN+JUND complex induces transcription of TTR [ExTRI, NTNU.Curated; PMID 7862129]
Binding partners, no direction known: AGER [HPRD, Lit-BM-17, SPIKE; PMID 16716307]; APP [DIP, HINT, IntAct; PMID 8915609, 18272491, 30213975]; ATF4 [HPRD, IntAct, SPIKE; PMID 16189514, 29892012, 31515488]; CHD3 [HPRD, Lit-BM-17, SPIKE; PMID 16169070, 21900206]; EEF1A1 [HPRD, SPIKE; PMID 16169070]; ELP1 [HPRD, InnateDB, Lit-BM-17, SPIKE; PMID 16169070, 21900206]; FEZ1 [HPRD, Lit-BM-17, SPIKE; PMID 16169070, 21900206]; GET4 [HPRD, SPIKE; PMID 16169070]; HNRNPH3 [HPRD, SPIKE; PMID 16169070]; HSPG2 [HPRD, SPIKE; PMID 9307034, 16713569]; LRP2 [HPRD, SPIKE; PMID 10982792, 16713569]; PHYHIP [HPRD, SPIKE; PMID 16169070]; RBP4 [BioGRID, HINT, HPRD, IntAct; PMID 574085, 10052934, 11853533, 12593674, 19021760, 29997244, 8089102, 21777382]; SETDB1 [HPRD, Lit-BM-17, SPIKE; PMID 16169070, 21900206]; ST3GAL3 [HPRD, SPIKE; PMID 16169070]; TTR [BioGRID, DIP, HINT, HPRD, IntAct, Lit-BM-17; PMID 11243784, 19664600, 22120741, 25478940, 21422279, 23850452, 10052934, 10742177, 10957627, 10986125, 11106758, 11418763, 11560492, 12403615, 12820260, 14583036, 14711308, 15210129, 15299606, 15299640, 15469931, 15610856, 15689188, 15735344, 15769474, 15826192, 15981995, 16185074, 16204882, 1631168, 16627944, 17175208, 17196219, 1730601, 17671371, 18095641, 18155178, 18662699, 18811132, 19021760, 19125186, 19191553, 19602727, 19621084, 19950966, 19954984, 20043671, 20081815, 20211733, 20565072, 20659897, 20937391, 21059958, 21740906, 21865539, 22091638, 22248451, 22645360, 22842046, 22973437, 23350654, 23513222, 23716704, 23792159, 23989101, 24105107, 24180271, 24422526, 24474780, 25224922, 25314129, 25485123, 26020516, 26051248, 26214366, 26235916, 26249340, 26310724, 26459562, 26468275, 26639444, 26796656, 26902880, 27050125, 27050398, 27067161, 27093678, 27311939, 27402536, 27668830, 28338000, 28478513, 28563699, 28625364, 28920684, 30213975, 30226982, 30688456, 30804345, 31473362, 31676763, 32324953, 32791384, 32828431, 32852783, 32998442, 33653951, 34225167, 34343569, 34547896, 34555615, 34880242, 36098398, 36302762, 36306808, 36472374, 36780206, 36851846, 37276329, 37311373, 37522420, 37837673, 37910439, 37993462, 38134439, 38203650, 38233397, 38273457, 38670538, 671542, 7754382, 8428915, 8454595, 8536704, 9733771, 9789022, 9818054, 19861125, 21777382]; VIM [HPRD, Lit-BM-17, SPIKE; PMID 16169070, 21900206]

Intercellular roles and location: extracellular, intracellular, ligand, receptor, secreted